Notch signaling overview
Notch signaling: Its essential roles in bone and craniofacial development. Mikhail Pakvasa, et al. Genes Dis. 2021 Jan;8(1):8-24. PMC7859553, F1

Notch signaling overview. This figure summarizes the signal transduction pathway of Notch. (1) Furin cleaves the precursor receptor in the golgi apparatus and the NECD heterodimerizes with the NICD. (2) NECD is glycosylated. (3) Notch ligands attached to the same cell are able to inhibit (cis-inhibition) Notch receptors. (4) Notch ligands on adjacent cells activate (trans-activation) the Notch heterodimer. (5) NECD is trans-endocytosed by the ligand cell. (6) S2 site exposed on the NRR region is cleaved by ADAMs proteins. (7) NICD is freed from the cell membrane through S3 cleavage by Sec. (8) NICD translocates to the nucleus where it forms a transcriptional regulatory complex with Rbpj and Maml. (9) NICD is ubiquinated and degraded reverting the complex to state of repression.

Possible Homo sapiens genes, matched automatically to the figure's text: TTN, RBPJ, FURIN, NOTCH2, NOTCH4, NOTCH1, NOTCH3, AATF
